MNXR187892: reaction in the MetaNetX namespace

Reaction: CO2 + (E)-8-(methylsulfanyl)octanal oxime + 2 Flavin + 3 H2O = 2 Reduced flavin + L-pentahomomethionine + 2 O2
Not balanced or not checked.
Compounds:
- CO2 (MNXM13; chebi:16526), CO2, charge 0, SMILES O=C=O
- (E)-8-(methylsulfanyl)octanal oxime (MNXM3521; chebi:134684), C9H19NOS, charge 0, SMILES CSCCCCCCC/C=N/O
- Flavin (MNXM729101; seedM:cpd11630), C12H9N4O2*, charge 0, SMILES [*]N1C2=CC(C)=C(C)C=C2N=C2C(=O)NC(=O)N=C21
- H2O (WATER; mnx:WATER), H2O, charge 0, SMILES [H]O[H]
- Reduced flavin (MNXM728242; seedM:cpd21035), C12H11N4O2*, charge 0, SMILES [*]N1C2=CC(C)=C(C)C=C2NC2C(=O)NC(=O)N=C21
- L-pentahomomethionine (MNXM730735; chebi:134635), C10H21NO2S, charge 0, SMILES CSCCCCCCC[C@H]([NH3+])C(=O)[O-]
- O2 (MNXM735438; chebi:15379), O2, charge 0, SMILES O=O

The same reaction in each source database:
- ModelSEED rxn48259: 2 O2 + Pentahomomethionine + 2 Reduced flavin = 3 H2O + CO2 + 2 H+ + 2 Flavin + 8-Methylthiooctanaldoxime
